KIFC1: pathway-derived functional interactions
Reactome functional interaction network. Organism: Homo sapiens.

- KIFC1 is acted on by [expression control] PAX5.